Ortholog: Ras-related protein R-Ras2
KEGG ortholog K07830
Symbol: RRAS2, TC21

Pathways
  MAPK signaling pathway (map04010)
  Ras signaling pathway (map04014)
  cAMP signaling pathway (map04024)
  Phospholipase D signaling pathway (map04072)
  Mitophagy - animal (map04137)
  Autophagy - animal (map04140)
  Cellular senescence (map04218)
  Apelin signaling pathway (map04371)
  Cadherin signaling (map04519)
  C-type lectin receptor signaling pathway (map04625)
  Regulation of actin cytoskeleton (map04810)
  Proteoglycans in cancer (map05205)

Diseases
  Noonan syndrome (H01738)

Functional classification
  KEGG Orthology (KO) > Brite Hierarchies > Protein families: signaling and cellular processes > Exosome
  KEGG Orthology (KO) > Brite Hierarchies > Protein families: signaling and cellular processes > GTP-binding proteins
  Exosome > Exosomal proteins > Exosomal proteins of colorectal cancer cells
  Exosome > Exosomal proteins > Exosomal proteins of bladder cancer cells
  GTP-binding proteins > Small (monomeric) G-proteins > Ras Family > Ras [OT]

Genes in model organisms
  Homo sapiens (human): RRAS2
  Mus musculus (house mouse): Rras2
  Drosophila melanogaster (fruit fly): Ras64B
  Caenorhabditis elegans (nematode): ras-1
  Rattus norvegicus (rat): Rras2
  Danio rerio (zebrafish): rras, rras2

References
  Gutierrez-Erlandsson S et al. R-RAS2 overexpression in tumors of the human central nervous system. Mol Cancer 12:127 (2013) doi:10.1186/1476-4598-12-127
  Erdogan M et al. Signaling pathways regulating TC21-induced tumorigenesis. J Biol Chem 282:27713-20 (2007) doi:10.1074/jbc.M703037200
  Drivas GT et al. Characterization of four novel ras-like genes expressed in a human teratocarcinoma cell line. Mol Cell Biol 10:1793-8 (1990) PMID:2108320
